TRDV3 (Homo sapiens): relations recorded in Comparative Toxicogenomics Database

TRDV3 is affected by 17alpha-ethynylestradiol [PMID 26865667]; Lactic Acid [PMID 30851411]; genistein [PMID 26865667]; vorinostat [PMID 27188386].